Reaction class: C5a-C6a:C8y+*-*+O6a:C2b+O5a-C2b+O6a
KEGG reaction class RC01855 (atom-type changes at the reaction centre, the different atoms and the matched atoms)

Substrate-product pairs:
* 4-Coumarate / Naringin chalcone

Reactions:
* 4-Coumarate <=> Naringin chalcone (R08023)
